asphalt
Rattus norvegicus, Comparative Toxicogenomics Database, MeSH C006647

Asphalt analog results in increased activity of protein:
- Ahr (PMID 34022403)

Asphalt results in increased activity of protein:
- Ahr (PMID 34022403)
